Text mining of the figure suggests these Homo sapiens genes: AKT1, AKT3, MAPK1, MBTPS1, SPHK1, AKT2, S1PR2, MAPK3, EIF2AK3

Caption: SK1-I modulates the balance of ceramide-S1P and directs the CCA cells into an apoptotic program. SK1-I and JTE-013 synergistically inhibit ERK and AKT signaling by affecting the SPHK1/S1P pathway at multiple nodes.
Paper: Identification of SPHK1 as a therapeutic target and marker of poor prognosis in cholangiocarcinoma. Ming-Huang Chen, et al. Oncotarget. 2015 Sep 15;6(27):23594-23608. PMC4695139, F5
Pathway figure: Identification of SPHK1 as a therapeutic target and marker of poor prognosis in cholangiocarcinoma
